D-Valine (cpd03840) in ModelSEED biochemistry

formula C5H11NO2, charge 0, mass 117.0; SMILES CC(C)[C@@H]([NH3+])C(=O)[O-]; InChIKey KZSNJWFQEVHDMF-SCSAIBSYSA-N

Synonyms: (2R)-2-ammonio-3-methylbutanoate; (R)-2-Amino-3-methylbutyric acid; (R)-valine; 2-amino-3-methylbutanoic acid(D); D-2-amino-3-methylbutanoic acid; D-2-amino-3-methylbutyric acid

KEGG C06417; MetaCyc CPD-3642; ChEBI 74338

Formed in:
- H+ [outside] + D-Valine [outside] <=> H+ [inside] + D-Valine [inside] (rxn05715)
- H2O [inside] + ATP [inside] + D-Valine [outside] => ADP [inside] + Phosphate [inside] + H+ [inside] + D-Valine [inside] (rxn18581, EC 3.6.3.22)
Consumed in:
- H2O + D-Valine + Sulfur-Acceptors <=> NH3 + 2 H+ + 3-Methyl-2-oxobutanoate + Donor-H2 (rxn50631)
- ATP + H+ + D-Valine <=> PPi + (D-valyl)adenylate (rxn57311)